Pathway figure: Pathway associated with terpene synthesis in Camellia sinensis
Paper: Scenarios of Genes-to-Terpenoids Network Led to the Identification of a Novel α/β-Farnesene/β-Ocimene Synthase in Camellia sinensis. Jieyang Jin, et al. Int J Mol Sci. 2020 Jan;21(2):655. PMC7013532, F1
Automatic matches of the figure's words to Homo sapiens gene names (unchecked): MVK, KLHL27, NES, FAS, BAS

Caption: Pathway associated with terpene synthesis in Camellia sinensis. The following enzymes and compounds are involved in the MVA pathway: AACT, acetoacetyl-CoA thiolase; HMGS, 3-hydroxy-3-methylglutaryl- coenzyme (a synthase); HMGR, 3-hydroxy-3-methylglutaryl coenzyme (a reductase); MVK, mevalonate kinase; PMK, 5-phosphatemevalonate kinase; MDC, mevalonate-5-phosphate decarboxylase; IPP, isopentenyl pyrophosphate; IDI, isopentenyl pyrophosphate isomerase; DMAPP, dimethylallyl pyrophosphate. The following enzymes and compounds are involved in the MEP pathway: DXS, 1-deoxy-d-xylulose-5-phosphate synthase; DXR, 1-deoxy-d-xylulose5-phosphate reductase; MCT, 2-C-methyl-d-erythritol-4-phosphate cytidyltransferase; CMK, cytidyl (4-diphospho)-2-C-methyl-d-erythritol kinase; MDS, 2-C-methyl-d-erythritol-2,4-cyclodiphohate synthase; HDS, 1-hydroxyl-2-methyl-2-(E)-butenyl-diphosphate synthase; HDR, 4-hydroxy-3-methylbut-2-enyldiphosphate reductase; IDI, isopentenyl pyro-phosphate isomerase. The following enzymes are involved in the sesquiterpenes biosynthetic pathway: FDS, farnesyl diphosphate; FPP, farnesyl pyrophosphate; FAS, farnesene synthase; HUS, humulene synthase; NES, nerolidol synthase; SQS, squalene synthase. The following enzymes are involved in the pathways toward monoterpene and diterpene formation: GDS, Geranyl diphosphate; GPP, Geranyl pyrophosphate; LIS, linalool synthase; LS, limonene synthase; MYS, β-Myrcene synthase; OCS, β-Ocimene synthase; NUDX1, Nudix hydrolase 1.
